EC 3.4.24.67: choriolysin H

Other names: high choriolytic enzyme; teleost hatching enzyme
Class: Hydrolases (EC 3.-.-.-) > Acting on peptide bonds (peptidases) (EC 3.4.-.-) > Metalloendopeptidases (EC 3.4.24.-)
Reaction catalysed:
- Hydrolysis of the inner layer of fish egg envelope. Also hydrolysis of casein and small molecule substrates such as succinyl-Leu-Leu-Val-Tyr-|-7-(4-methyl)coumarylamide
Comments:
- Belongs to peptidase family M12A.
Cofactors recorded on its proteins: Zn(2+) (3)

Swiss-Prot proteins (3 in 2 organisms):
- Danio rerio (Zebrafish) (Brachydanio rerio): he1.2 (Q1LW01)
- Oryzias latipes (Japanese rice fish) (Japanese killifish): hcea (P31580), hceb (P31581)
